Reaction: Glycine_biomass (MNXM526011) + a tRNAGly (MNXM90340) = Glycyl-tRNA(Gly) (MNXM741183)
Not balanced or not checked.
Compounds:
- Glycine_biomass (MNXM526011; seedM:cpd29797)
- a tRNAGly (MNXM90340; metacycM:GLY-tRNAs), C28H34N11O21P3*, charge -3, SMILES [*]OP(=O)([O-])OC[C@H]1O[C@@H](N2C=CC(N)=NC2=O)[C@H](O)[C@@H]1OP(=O)([O-])OC[C@H]1O[C@@H](N2C=CC(N)=NC2=O)[C@H](O)[C@@H]1OP(=O)([O-])OC[C@H]1O[C@@H](N2C=NC3=C(N)N=CN=C32)[C@H](O)[C@@H]1O
- Glycyl-tRNA(Gly) (MNXM741183; seedM:cpd12100)

The same reaction in each source database:
- ModelSEED: Glycyl-tRNA(Gly) = tRNA(Gly) + Glycine_biomass

Names: R_Bc9

Source identifiers: ModelSEED rxn31116
MetaNetX MNXR179656
